MNXR121475: 2-(omega-methylthio)alkylmalate dehydratase

Reaction: 2-(2-methylsulfanyl)ethylmaleate + H2O = 3-(2-methylsulfanyl)ethylmalate
Mass and charge balanced.
EC numbers: 4.2.1.170 (2-(omega-methylthio)alkylmalate dehydratase)

The same reaction in each source database:
- MetaCyc RXN-18183: 2-[(2'-methylsulfanyl)ethyl]maleate + H2O <=> 3-[(2'-methylsulfanyl)ethyl]malate
- Rhea 50656: 3-(2-methylsulfanyl)ethylmalate = 2-(2-methylsulfanyl)ethylmaleate + H2O
- ModelSEED rxn48196: H2O + 2-[(2'-methylsulfanyl)ethyl]maleate = 3-(2'-Methylthio)ethylmalate
